NSMCE1-DT (Homo sapiens): relations recorded in Comparative Toxicogenomics Database

NSMCE1-DT is affected by gold molecular entity [PMID 34973136].